Organism: Homo sapiens
Source: DisGeNet, disease

Members (4):
CCND1, CTNNB1, KRAS, KRT20

Category: Malignant neoplasm of cecum